(Gal)2 (Glc)1 (Cer)1
KEGG glycan G11615

Properties
  Mass: 486.4 (Cer)
  Composition: (Gal)2 (Glc)1 (Cer)1

Cross-references
  GlyTouCan: G60333CO
  JCGGDB: JCGG-STR015657

References
  Iriko H et al. Chemical structures and immunolocalization of glycosphingolipids isolated from Diphyllobothrium hottai adult worms and plerocercoids. Eur J Biochem 269:3549-59 (2002) PMID:12135495
